L-homocysteine biosynthesis in Xanthomonas citri pv. citri (strain 306)

Class: Amino-acid biosynthesis

Sub-pathway: L-homocysteine from S-adenosyl-L-homocysteine
Step 1 of 1: Adenosylhomocysteinase, gene ahcY (XAC0804), UniProt Q8PP84, EC 3.13.2.1
  S-adenosyl-L-homocysteine + H2O = L-homocysteine + adenosine [RHEA:21708]
  Cofactors: NAD(+)
  Location: Cytoplasm
  Function: May play a key role in the regulation of the intracellular concentration of adenosylhomocysteine.
  Evidence for the pathway: by sequence model
